Diagram of the NOD-like receptor signaling pathway in the KEGG Pathway database (hsa04621)
Zanthoxylum piperitum Benn. Attenuates Monosodium Urate-Induced Gouty Arthritis: A Network Pharmacology Investigation of Its Anti-Inflammatory Mechanisms. Sung Wook Kim, et al. Pharmaceuticals (Basel). 2025 Jan;18(1). PMC11768929, F5

A diagram of the NOD-like receptor signaling pathway in the KEGG Pathway database (hsa04621). All matched genes are marked in a red box

Text mining of the figure suggests these Homo sapiens genes: ATP8A2, VDAC1, VDAC2, VDAC3, CTNNBL1, STS, PYCARD, CNOT8, POPDC2, PYDC2, ROM1, SMC2
